Action of Common Chemotherapeutic Agents
Natural bioactive molecules and chemotherapeutics synergism for enhanced cancer therapy. Mehrdad Hashemi, et al. Nutr Metab (Lond). 2026;23(NA). PMC13023180, F2

Mechanisms of Action of Common Chemotherapeutic Agents. The figure illustrates the molecular mechanisms by which three major classes of chemotherapeutic drugs exert their anticancer effects: alkylating agents, antimicrotubule agents, and antimetabolites. Alkylating agents modify DNA by adding alkyl groups to guanine bases, leading to base mispairing, DNA strand breaks, and structural disruption, thereby impairing replication and transcription. Antimicrotubule agents, including vinca alkaloids and paclitaxel, disrupt mitotic spindle dynamics. Vinca alkaloids inhibit microtubule polymerization, arresting cells at metaphase, whereas paclitaxel stabilizes microtubules and prevents their depolymerization, ultimately blocking cell division during mitosis. Antimetabolites interfere with nucleotide synthesis and DNA replication. These drugs mimic endogenous metabolites, competing with or replacing them in critical biosynthetic pathways. Antifolate drugs inhibit dihydrofolate reductase (DHFR), blocking the conversion of DHFA to THFA, key cofactors in nucleic acid synthesis. Pyrimidine analogs such as cytarabine are incorporated into DNA, inhibiting DNA polymerases and halting replication. Other agents inhibit enzymes like ribonucleotide reductase, reducing the availability of deoxyribonucleotides for DNA synthesis. Together, these agents target rapidly dividing cells through distinct but complementary mechanisms, highlighting their utility in cancer chemotherapy. The figure was created in Adobe Illustrator
